Pathway figure: Premature senescence and cardiovascular disease following cancer treatments: mechanistic insights
Paper: Premature senescence and cardiovascular disease following cancer treatments: mechanistic insights. Ashita Jain, et al. Front Cardiovasc Med. 2023;10:1212174. PMC10540075, F8
Automatic matches of the figure's words to Homo sapiens gene names (unchecked): SLC7A5, SLC36A4, ACMSD, KMO, KYNU, SLC5A8, SLC22A3, QPRT, NAPRT, NMNAT2, NMNAT1, NMNAT3, NADK, NRK, NAMPT, SLC12A8, CD38

Caption: NAD+ metabolism. NAD+synthesis happens through the kynurenine (de novo) pathway, Preiss-Handler pathway, and NAD+ salvage pathway. In the kynurenine pathway, Tryptophan enters through receptors SLC7A5 and SLC36A4 and is changed into formylkynurenine, then kynurenine, and finally, kynurenic acid or 3-HK. These final compounds are further modified to 3-HAA. Subsequent modifications of 3-HAA into ACMS, quinolinic acid, NAMN, and NAAD lead to final NAD+synthesis via NADS. In the Preiss-Handler pathway, NA is transported via SLC5A8 and SLC22A13 and is converted to NAMN. NR is brought into the cell and is modified into NMN, which is then ultimately converted to NAD+ by NMNAT1-3. Lastly, the salvage pathway recycles NAM produced by the NAD+-consuming pathway into NMN, which is ultimately converted into NAD+. Ectoenzymes CD38 and CD157 convert NAD+into NAM, which enters the cell and is converted into NMN. Lastly, NMN is dephosphorylated by CD73 into NR. Figure created using BioRender.com.
